Organism: Vibrio vulnificus (strain CMCP6)

Sub-pathway: L-tryptophan from chorismate
Step 2 of 5: Anthranilate phosphoribosyltransferase, gene trpD (VV1_3066), UniProt Q8D8B4, EC 2.4.2.18
  N-(5-phospho-beta-D-ribosyl)anthranilate + diphosphate = 5-phospho-alpha-D-ribose 1-diphosphate + anthranilate [RHEA:11768]
  Cofactors: Mg(2+)
  Evidence for the pathway: by sequence model
Step 5 of 5: Tryptophan synthase alpha chain, gene trpA (VV1_3069), UniProt Q8D8B1, EC 4.2.1.20
  (1S,2R)-1-C-(indol-3-yl)glycerol 3-phosphate + L-serine = D-glyceraldehyde 3-phosphate + L-tryptophan + H2O [RHEA:10532]
  Evidence for the pathway: by sequence model
Step 5 of 5: Tryptophan synthase beta chain, gene trpB (VV1_3068), UniProt Q8D8B2, EC 4.2.1.20
  (1S,2R)-1-C-(indol-3-yl)glycerol 3-phosphate + L-serine = D-glyceraldehyde 3-phosphate + L-tryptophan + H2O [RHEA:10532]
  Cofactors: pyridoxal 5'-phosphate
  Function: The beta subunit is responsible for the synthesis of L-tryptophan from indole and L-serine.
  Evidence for the pathway: by sequence model

Pathway: L-tryptophan biosynthesis (amino-acid biosynthesis) in Vibrio vulnificus (strain CMCP6).
